Development of immunothrombosis.Platelets activated by thrombin and or PICs initiate (PAR)–mediated signalling further increasing levels of PICs VWF and TF coupled with suppression of suppression of thrombomodulin
The pathophysiology of SARS-CoV-2: A suggested model and therapeutic approach. Gerwyn Morris, et al. Life Sci. 2020 Oct 1;258:118166-118166. PMC7392886, Fig. 2

The development of immunothrombosis.Platelets activated by thrombin and or PICs initiate (PAR)–mediated signalling further increasing levels of PICs VWF and TF coupled with suppression of suppression of thrombomodulin. Platelet activation also results in increased expression of P-selectin, CD40 PF4 and a range of surface adhesion receptors ultimately recruiting neutrophils to form platelet neutrophil complexes. NET secretion by neutrophils contributes to an increased coagulation stimulate increased levels of platelet activation, aggregation and TF mediated activation of thrombin. In addition, histones play an important role in promoting thrombin generation and inhibiting protein C-mediated anticoagulant responses. PICs also play a role in the development of coagulopathy by inhibiting the protein C-protein S-thrombomodulin pathway and increasing the production of PAI-1. The combination of a hyperactivated coagulation cascade and the inhibition of anti-coagulant pathways, such as the protein C-protein S-thrombomodulin pathway and inhibition of the fibrinolytic system is characteristic of DIC. This state is also the source of micro emboli and excessive alveolar fibrin deposition in ARDS.

Automatic matches of the figure's words to Homo sapiens gene names (unchecked): TF, TFPI, PLG, VTN
